miltefosine
Cricetulus griseus, Comparative Toxicogenomics Database, MeSH C039128

Effects on cell and tissue processes:
- miltefosine results in increased positive regulation of apoptotic DNA fragmentation, in CHO Cells (PMID 9727944)
- miltefosine affects regulation of glycolytic process, in CHO Cells (PMID 9727944)
- [miltefosine affects regulation of glycolytic process] which results in increased abundance of fructose-1,6-diphosphate, in CHO Cells (PMID 9727944)
